Menaquinone biosynthesis in Salmonella paratyphi C (strain RKS4594)

Class: Quinol/quinone metabolism

Member: o-succinylbenzoate synthase, gene menC (SPC_1405), UniProt C0Q062, EC 4.2.1.113
  (1R,6R)-6-hydroxy-2-succinyl-cyclohexa-2,4-diene-1-carboxylate = 2-succinylbenzoate + H2O [RHEA:10196]
  Cofactors: a divalent metal cation
  Function: Converts 2-succinyl-6-hydroxy-2,4-cyclohexadiene-1-carboxylate (SHCHC) to 2-succinylbenzoate (OSB).
  Evidence for the pathway: by sequence model
Member: 2-succinyl-5-enolpyruvyl-6-hydroxy-3-cyclohexene-1-carboxylate synthase, gene menD (SPC_1402), UniProt C0Q059, EC 2.2.1.9
  isochorismate + 2-oxoglutarate + H(+) = 5-enolpyruvoyl-6-hydroxy-2-succinyl-cyclohex-3-ene-1-carboxylate + CO2 [RHEA:25593]
  Cofactors: Mg(2+), Mn(2+), thiamine diphosphate
  Function: Catalyzes the thiamine diphosphate-dependent decarboxylation of 2-oxoglutarate and the subsequent addition of the resulting succinic semialdehyde-thiamine pyrophosphate anion to isochorismate to yield 2-succinyl-5-enolpyruvyl-6-hydroxy-3-cyclohexene-1-carboxylate (SEPHCHC).
  Evidence for the pathway: by sequence model
Member: 2-succinyl-6-hydroxy-2,4-cyclohexadiene-1-carboxylate synthase, gene menH (SPC_1403), UniProt C0Q060, EC 4.2.99.20
  5-enolpyruvoyl-6-hydroxy-2-succinyl-cyclohex-3-ene-1-carboxylate = (1R,6R)-6-hydroxy-2-succinyl-cyclohexa-2,4-diene-1-carboxylate + pyruvate [RHEA:25597]
  Evidence for the pathway: by sequence model

Sub-pathway: menaquinol from 1,4-dihydroxy-2-naphthoate
Step 2 of 2: Ubiquinone/menaquinone biosynthesis C-methyltransferase UbiE, gene ubiE (SPC_4078), UniProt C0Q3E1, EC 2.1.1.163, 2.1.1.201
  a 2-demethylmenaquinol + S-adenosyl-L-methionine = a menaquinol + S-adenosyl-L-homocysteine + H(+) [RHEA:42640]
  a 2-methoxy-6-(all-trans-polyprenyl)benzene-1,4-diol + S-adenosyl-L-methionine = a 5-methoxy-2-methyl-3-(all-trans-polyprenyl)benzene-1,4-diol + S-adenosyl-L-homocysteine + H(+) [RHEA:28286]
  Function: Methyltransferase required for the conversion of demethylmenaquinol (DMKH2) to menaquinol (MKH2) and the conversion of 2-polyprenyl-6-methoxy-1,4-benzoquinol (DDMQH2) to 2-polyprenyl-3-methyl-6-methoxy-1,4-benzoquinol (DMQH2).
  Evidence for the pathway: by sequence model
